Curated chemical-gene interactions, Comparative Toxicogenomics Database
Organism: Xenopus laevis

The compound results in decreased expression of mRNA:
- SLC5A5.L (PMID 35179606)

Effects on cell and tissue processes:
- the compound results in decreased amphibian larval development, in Embryo, Nonmammalian (PMID 35179606)
- [the compound affects thyroid hormone metabolic process] which affects the abundance of Diiodotyrosine, in Thyroid Gland (PMID 35179606)
- [the compound affects thyroid hormone metabolic process] which affects the abundance of Monoiodotyrosine, in Thyroid Gland (PMID 35179606)
- [the compound affects thyroid hormone metabolic process] which affects the abundance of Thyroxine, in Thyroid Gland (PMID 35179606)

Compound: Iopanoic Acid (MeSH D007480)
